Kinetic measurements of one enzymatic reaction
Lilium longiflorum: mannosylglycoprotein endo-beta-mannosidase (EC 3.2.1.152).
  forward direction; pH 5, 37 °C; Km(Man-alpha(1-6)Man-beta(1-4)GlcNAc-beta(1-4)GlcNAc-pyridylamine) 0.0014 M, concentration(Man-alpha(1-6)Man-beta(1-4)GlcNAc-beta(1-4)GlcNAc-pyridylamine) 0 to 1.25e-05 M
  forward direction; pH 5, 37 °C; Km(Man-alpha(1-6)Man-beta(1-4)GlcNAc-beta(1-4)GlcNAc-pyridylamine) 0.0012 M, concentration(Man-alpha(1-6)Man-beta(1-4)GlcNAc-beta(1-4)GlcNAc-pyridylamine) 0 to 1.25e-05 M
Also curated for: Lilium longiflorum EC 3.2.1.152 mannosylglycoprotein endo-beta-mannosidase (PMID 15713887); Lilium longiflorum EC 3.2.1.152 mannosylglycoprotein endo-beta-mannosidase (PMID 9990135).

Reaction: H2O + Man-alpha(1-6)Man-beta(1-4)GlcNAc-beta(1-4)GlcNAc-pyridylamine <-> Man-alpha(1-6)Man + GlcNAc-beta(1-4)GlcNAc-pyridylamine (SABIO-RK)
MetaNetX Reaction: MNXR131932